OPRK1: pathway-derived functional interactions
Reactome functional interaction network. Organism: Homo sapiens.

- OPRK1 is acted on by [catalysis] GRK1, GRK2, GRK3, GRK4, GRK5, GRK6, GRK7.
- OPRK1 is functionally linked, without direction, to [same complex, shared input] ARRB1, ARRB2, GNAI1, GNAI2, GNAI3, GNAO1, GNAT3, GNB1, GNG10, GNG12, GNG13, GNG2, GNG3, GNG4, GNG5, GNG7, GNG8, GNGT1, GNGT2, PDYN, PENK, POMC.
- OPRK1 is inhibited by (-) [inhibition] GPSM1, GPSM3.